# Transferred to 1.14.14.100
EC 1.14.13.56
Class: Oxidoreductases > Acting on paired donors, with incorporation or reduction of molecular oxygen > With NADH or NADPH as one donor, and incorporation of one atom of oxygen into the other donor

## Comment
- Transferred entry: dihydrosanguinarine 10-monooxygenase. Now EC 1.14.14.100, dihydrosanguinarine 10-monooxygenase

## History
- EC 1.14.13.56 created 1999, deleted 2018
